Kinetic measurements of one enzymatic reaction
Escherichia coli: gentamicin 3'-N-acetyltransferase (EC 2.3.1.60). Source: Substrate specificity and structure-activity relationships of gentamicin acetyltransferase I. The dependence of antibiotic resistance (PMID 681328).
  forward direction; rate law Michaelis-Menten; pH 7.8, 25 °C; Vmax 4.5e-05 ± 1.667e-06 katal g^-1, Km(Gentamine C1a) 1.1e-06 ± 1e-07 M, concentration(Acetyl-CoA) 6e-05 M, kcat/Km(Gentamine C1a) 2.3e+06 ± 1e+05 M^-1 s^-1

Reaction: Acetyl-CoA + Gentamine C1a <-> Coenzyme A + N3'-Acetylgentamine C1a (SABIO-RK)